# U5 small nuclear ribonucleoprotein
Organism: Homo sapiens
Source: HGNC, mainclass

Members (9):
1. CD2BP2, DDX23, EFTUD2, PRPF6, PRPF8, SNRNP200, SNRNP40, TSSC4, TXNL4A